PARD3B (par-3 partitioning defective 3 homolog B (C. elegans))
Signalling relations curated in SPIKE. Organism: Homo sapiens.

- Interacts with: SFN [PMID 15778465]; YWHAG [PMID 15324660]